Pathway: biotin biosynthesis
Organism: Shewanella denitrificans (strain OS217 / ATCC BAA-1090 / DSM 15013)

Class: Cofactor biosynthesis

Sub-pathway: biotin from 7,8-diaminononanoate
Step 2 of 2: Biotin synthase, gene bioB (Sden_1658), UniProt Q12NN4, EC 2.8.1.6
  (4R,5S)-dethiobiotin + (sulfur carrier)-SH + 2 reduced [2Fe-2S]-[ferredoxin] + 2 S-adenosyl-L-methionine = (sulfur carrier)-H + biotin + 2 5'-deoxyadenosine + 2 L-methionine + 2 oxidized [2Fe-2S]-[ferredoxin] [RHEA:22060]
  Cofactors: [4Fe-4S] cluster, [2Fe-2S] cluster
  Function: Catalyzes the conversion of dethiobiotin (DTB) to biotin by the insertion of a sulfur atom into dethiobiotin via a radical-based mechanism.
  Evidence for the pathway: by sequence model
